An enzyme

## Reaction
  9-cis-10'-apo-beta-carotenal + 2 O2 = carlactone + (2E,4E,6E)-7-hydroxy-4-methylhepta-2,4,6-trienal

## Reactions in KEGG
  9-cis-10'-Apo-beta-carotenal + 2 Oxygen <=> Carlactone + (2E,4E,6E)-7-Hydroxy-4-methylhepta-2,4,6-trienal (R10558)

## Substrates
  9-cis-10'-apo-beta-carotenal; O2

## Products
  carlactone; (2E,4E,6E)-7-hydroxy-4-methylhepta-2,4,6-trienal

## Pathways
  Carotenoid biosynthesis (map00906)
  Biosynthesis of secondary metabolites (map01110)

This enzyme is carlactone synthase.
EC 1.13.11.69
Class: Oxidoreductases > Acting on single donors with incorporation of molecular oxygen (oxygenases) > With incorporation of two atoms of oxygen
Systematic name: 9-cis-10'-apo-beta-carotenal:oxygen oxidoreductase (14,15-cleaving, carlactone-forming)
Also called: CCD8 (gene name); MAX4 (gene name); NCED8 (gene name)

## Comment
  Requires Fe2+. The enzyme participates in a pathway leading to biosynthesis of strigolactones, plant hormones involved in promotion of symbiotic associations known as arbuscular mycorrhiza. Also catalyses EC 1.13.11.70, all-trans-10'-apo-beta-carotenal 13,14-cleaving dioxygenase, but 10-fold slower.

## Orthologs
  carlactone synthase / all-trans-10'-apo-beta-carotenal 13,14-cleaving dioxygenase (CCD8, K17913): Arabidopsis CCD8

## History
  EC 1.13.11.69 created 2012

## References
  Sorefan K et al. MAX4 and RMS1 are orthologous dioxygenase-like genes that regulate shoot branching in Arabidopsis and pea. Genes Dev 17:1469-74 (2003) PMID:12815068
  Schwartz SH et al. The biochemical characterization of two carotenoid cleavage enzymes from Arabidopsis indicates that a carotenoid-derived compound inhibits lateral branching. J Biol Chem 279:46940-5 (2004) PMID:15342640
  Alder A et al. The path from beta-carotene to carlactone, a strigolactone-like plant hormone. Science 335:1348-51 (2012) PMID:22422982
